Central nervous system myelination enabled by wfs1a and wfs1b Drer
GO-CAM causal activity model. Organism: Danio rerio.
Gene products: wfs1a, wfs1b

Activities:
1. activity of wfs1a [genetic interaction: PMID 42651706]
   is causally upstream of or within regulation of oligodendrocyte progenitor proliferation [genetic interaction: PMID 42651706]

2. activity of wfs1b [genetic interaction: PMID 42651706]
   is causally upstream of or within regulation of oligodendrocyte progenitor proliferation [genetic interaction: PMID 42651706]

3. activity of wfs1a [genetic interaction: PMID 42651706]
   is causally upstream of or within central nervous system myelination [genetic interaction: PMID 42651706]

4. activity of wfs1b [genetic interaction: PMID 42651706]
   is causally upstream of or within central nervous system myelination [genetic interaction: PMID 42651706]